EC 1.1.1.113: L-xylose 1-dehydrogenase (BRENDA)
Synonyms: L-xylose dehydrogenase, NADPH-preferring xylose reductase, NADPH-xylose reductase, xylose reductase
BRENDA pathways: degradation of pentoses
KEGG pathways: Ascorbate and aldarate metabolism

Protein:
- Saccharomyces cerevisiae, Neurospora crassa [Uehara 1962, Xiong 2013, Zhang 2015]
- gdh (Q977U7); Haloferax mediterranei, Haloferax mediterranei DSM 1411 [Bonete 1996]

Natural substrates and products:
- L-xylose + NADP+ -> L-xylono-1,4-lactone + NADPH; Saccharomyces cerevisiae [Uehara 1962]
- L-xylose + NADP+ -> L-xylono-1,4-lactone + NADPH + H+; Neurospora crassa [Zhang 2015]

Substrates and products:
- D-arabinose + NADP+ -> D-arabinono-1,4-lactone + NADPH; Saccharomyces cerevisiae [Uehara 1962]
- D-lyxose + NADP+ -> D-lyxono-1,4-lactone + NADPH; Saccharomyces cerevisiae [Uehara 1962]
- D-xylose + NADP+ -> ? (88% of the activity with D-glucose and NADP+. The enzyme shows also activity with D-xylose and NAD+ as cofactor, D-glucose (NADP+ or NAD+ as cofactor), D-fucose (cofactor NADP+) and D-galactose (cofactor NADP+)); Haloferax mediterranei, Haloferax mediterranei DSM 1411 [Bonete 1996]

Cofactors:
- NADP+; Saccharomyces cerevisiae [Uehara 1962]
- NADPH (preferred cofactor); Neurospora crassa [Zhang 2015]

Inhibitors (-):
- EDTA (2 mM); Haloferax mediterranei [Bonete 1996]

Variants:
- K270D/N272P/S271G/R276F (mutant shows a decreased NADPH and NADH xylose reductase activities, respectively, compared to wild-type); Saccharomyces cerevisiae [Xiong 2013]
- K270G (mutant shows a decreased NADPH and NADH xylose reductase activities, respectively, compared to wild-type); Saccharomyces cerevisiae [Xiong 2013]
- K270M (mutant shows a decreased NADPH and NADH xylose reductase activities, respectively, compared to wild-type); Saccharomyces cerevisiae [Xiong 2013]
- K270R (mutant shows a 3.4fold and 2.4fold higher NADPH and NADH preferred xylose reductase activities, respectively, compared with wild-type. Mutant exhibits an improved xylose consumption rate, balanced redox system and increased ethanol yield and production rate); Saccharomyces cerevisiae [Xiong 2013]
- K270R/N272D (mutant shows a decreased NADPH and NADH xylose reductase activities, respectively, compared to wild-type); Saccharomyces cerevisiae [Xiong 2013]
- K270R/R276H (mutant shows a decreased NADPH and NADH xylose reductase activities, respectively, compared to wild-type); Saccharomyces cerevisiae [Xiong 2013]
- K274R (mutant shows a decreased NADPH and NADH xylose reductase activities, respectively, compared to wild-type); Saccharomyces cerevisiae [Xiong 2013]
- K274R/N276D (mutant shows a decreased NADPH and NADH xylose reductase activities, respectively, compared to wild-type); Saccharomyces cerevisiae [Xiong 2013]

Subunits:
- dimer (2 * 53000, SDS-PAGE); Haloferax mediterranei [Bonete 1996]

Molecular weight:
- 53000 Da (2 * 53000, SDS-PAGE); Haloferax mediterranei [Bonete 1996]
- 89000 Da (gel filtration); Haloferax mediterranei [Bonete 1996]

pH optimum:
- 9.5; Saccharomyces cerevisiae [Uehara 1962]

Thermal stability:
- 37-45 °C (after 10 min at 37°C, 42°C, and 45°C, the retained activities of the enzyme are 97.17%, 101.10% and 87.35%, respectively); Neurospora crassa [Zhang 2015]
- 65 °C (half-life: 56.8 h, in the presence of 3 M NaCl, stability decreases significantly with lower salt concentrations); Haloferax mediterranei [Bonete 1996]

Storage:
- 4°C, stable for several months; Haloferax mediterranei [Bonete 1996]

Cloning:
- expressed in Kluyveromyces marxianus strain YZJ088; Neurospora crassa [Zhang 2015]

Purification:
- ammonium sulfate, acetone, DEAE-cellulose; Saccharomyces cerevisiae [Uehara 1962]

Names used:
- NADPH-preferring xylose reductase; Neurospora crassa [Zhang 2015]
- xylose reductase; Saccharomyces cerevisiae [Xiong 2013]

References:
[Uehara 1962] Uehara, K.; Takeda, M. L-Xylose dehydrogenase in baker's yeast (1962), J. Biochem., 52, 461-463.
[Bonete 1996] Bonete, M.J.; Pire, C.; Llorca, F.I.; Camacho, M.L. Glucose dehydrogenase from the halophilic Archaeon Haloferax mediterranei: Enzyme purification, characterization and N-terminal sequence (1996), FEBS Lett., 383, 227-229.
[Xiong 2013] Xiong, M.; Woodruff, A.; Tang, X.; Tian, X.; Zhang, J.; Cao, L. Comparative study on the mutated xylose reductase to increase ethanol production in xylose-utilizing Saccharomyces cerevisiae strains (2013), J. Taiwan Inst. Chem. Eng., 44, 605-610.
[Zhang 2015] Zhang, J.; Zhang, B.; Wang, D.; Gao, X.; Sun, L.; Hong, J. Rapid ethanol production at elevated temperatures by engineered thermotolerant Kluyveromyces marxianus via the NADP(H)-preferring xylose reductase-xylitol dehydrogenase pathway (2015), Metab. Eng., 31, 140-152.